Candidate Homo sapiens genes, from OCR of the figure and alias matching: GSTA4, GSTO1, GSTM4, GSTK1, GSTA2, GSTA3, GSTM2, GSTM5, GSTT2B, GSTM3, GSTM1, GSTT2, GSTA1, GLRX, GSTO2, GSTA5, GSTP1, GSTZ1

Caption: Schematic representation of the various pathways involved in the cellular interactions of HEDS. HEDS reacts directly with NADPH to produce mercaptoethanol (ME) and NADP (Pathway 1). It may also react with GSH directly and/or in a reaction catalyzed by glutathione-S-transferase (GST) to produce mixed disulfide (MESSG) of glutathione (GSH) and ME (Pathway 2). The mixed disulfide MESSG reacts with GSH and produces ME and oxidized GSH (GSSG) by the catalytic action of glutaredoxin (GRX) (Pathway 3). The glutathione disulfide GSSG reacts with NADPH and produces GSH by the catalytic action of glutathione reductase (GRase) (Pathway 4). The conversion of GSSG to GSH i.e. GSH recycling requires NADPH recycling (NADP+ → NADPH) by oxidative pentose phosphate cycle (OPPC) (Pathway 5).
Paper: Hydroxyethyl disulfide as an efficient metabolic assay for cell viability in vitro. Jie Li, et al. Toxicol In Vitro. ;26(4):603-612. PMC3327773, F9
Pathway figure: Hydroxyethyl disulfide as an efficient metabolic assay for cell viability in vitro
